Reaction: NADP+ + 5alpha-Pregnane-3,20-dione <-> H+ + NADPH + Progesterone (SABIO-RK)

Arabidopsis thaliana: cholestenone 5alpha-reductase (EC 1.3.1.22), DET2 (Q38944). Source: 5alpha-Reductase activity in Lycopersicon esculentum: cloning and functional characterization of LeDET2 and evidence of the presence of two isoenzymes (PMID 15993049).
  - H+ + Progesterone + NADPH => 5alpha-Pregnane-3,20-dione + NADP+; tissue leaf; rate law Michaelis-Menten; recombinant; pH 7.4, 37 °C; Km(Progesterone) 4e-07 M, Vmax 3e-11 mol s^-1 g^-1, concentration(Progesterone) 1e-08 to 2e-05 M, concentration(NADPH) 0.001 M
  - NADPH + Progesterone + H+ => NADP+ + 5alpha-Pregnane-3,20-dione; tissue seedling
Digitalis lanata: cholestenone 5alpha-reductase (EC 1.3.1.22). Source: Characterization and localization of progesterone 5 alpha-reductase from cell cultures of foxglove (Digitalis lanata EHRH) (PMID 2106876).
  - H+ + Progesterone + NADPH => NADP+ + 5alpha-Pregnane-3,20-dione; tissue cell culture; rate law Michaelis-Menten; pH 7, 47 °C; specific enz. activity 5.7e-09 mol s^-1 g^-1, concentration(NADPH) 0.002 M, concentration(Progesterone) 0 to 4e-05 M, concentration(unknown compound) 0.2 to 0.5 mg/ml, Km(Progesterone) 3e-05 M
  - NADPH + Progesterone + H+ => NADP+ + 5alpha-Pregnane-3,20-dione; tissue cell culture; rate law Michaelis-Menten; pH 7, 47 °C; concentration(unknown compound) 0.2 to 0.5 mg/ml, specific enz. activity 5.7e-09 mol s^-1 g^-1, concentration(NADPH) 0 to 0.002 M, concentration(Progesterone) 4e-05 M, Km(NADPH) 0.00013 M
Rattus norvegicus: cholestenone 5alpha-reductase (EC 1.3.1.22).
  - NADPH + H+ + Progesterone => NADP+ + 5alpha-Pregnane-3,20-dione; rate law Michaelis-Menten; recombinant; pH 5, 37 °C; concentration(NADPH) 0.002 M, Km(Progesterone) 4.2e-08 ± 7e-09 M, Vmax 8.333e-09 ± 1.667e-09 mol s^-1 g^-1
Solanum lycopersicum: cholestenone 5alpha-reductase (EC 1.3.1.22), DET2 (Q5K2N1). Source: 5alpha-Reductase activity in Lycopersicon esculentum: cloning and functional characterization of LeDET2 and evidence of the presence of two isoenzymes (PMID 15993049).
  - H+ + NADPH + Progesterone => 5alpha-Pregnane-3,20-dione + NADP+; tissue leaf; rate law Michaelis-Menten; recombinant; pH 7.4, 37 °C; concentration(Progesterone) 1e-08 to 0.0001 M, Vmax 5.667e-09 ± 1.667e-10 mol s^-1 g^-1, specific enz. activity 2.278e-10 ± 5.233e-11 mol s^-1 g^-1, concentration(unknown compound) 0.02 to 0.1 mg/ml, concentration(NADPH) 0.001 M, Km(Progesterone) 7.5e-07 ± 5e-08 M